Nicotinate + 3,6-Dihydropyridine <=> Anatabine + CO2
KEGG reaction R06779

Equation
Nicotinate + 3,6-Dihydropyridine <=> Anatabine + CO2

Compounds
- CO2 (C00011, CO2)
- Nicotinate (C00253, C6H5NO2)
- Anatabine (C10126, C10H12N2)
- 3,6-Dihydropyridine (C16933, C5H7N)

Substrate-product pairs
- Anatabine / 3,6-Dihydropyridine (RC01273)

Pathways
- Tropane, piperidine and pyridine alkaloid biosynthesis (map00960)
- Biosynthesis of secondary metabolites (map01110)

Comment
- enzyme not yet characterized
